MNXR130268: butyrate--acetoacetate CoA-transferase

Reaction: acetoacetyl-CoA + chloroacetate + 4 H(+) = Chloroacetyl-CoA + acetoacetate
Mass and charge balanced.
Compounds:
- acetoacetyl-CoA (MNXM1103802; chebi:57286), C25H36N7O18P3S, charge -4, SMILES CC(=O)CC(=O)SCCNC(=O)CCNC(=O)[C@H](O)C(C)(C)COP(=O)([O-])OP(=O)([O-])OC[C@H]1O[C@@H](N2C=NC3=C2N=CN=C3N)[C@H](O)[C@@H]1OP(=O)([O-])[O-]
- chloroacetate (MNXM1468; chebi:23123), C2H2ClO2, charge -1, SMILES O=C([O-])CCl
- H(+) (MNXM1; mnx:PROTON), H, charge 1, SMILES [H+]
- Chloroacetyl-CoA (MNXM167421; sabiorkM:26227), C23H37ClN7O17P3S, charge 0, SMILES CC(C)(COP(=O)(O)OP(=O)(O)OC[C@H]1O[C@@H](N2C=NC3=C(N)N=CN=C32)[C@H](O)[C@@H]1OP(=O)(O)O)[C@@H](O)C(O)=NCCC(O)=NCCSC(=O)CCl
- acetoacetate (MNXM729595; chebi:13705), C4H5O3, charge -1, SMILES CC(=O)CC(=O)[O-]
EC numbers: 2.8.3.9 (butyrate--acetoacetate CoA-transferase)

The same reaction in each source database:
- SABIO-RK 11117: Acetoacetyl-CoA + Chloroacetic acid = Acetoacetate + Chloroacetyl-CoA
